Rem1 (MGI:MGI:1097696)
GO-CAM causal activity model. Organism: Mus musculus.

Annotated activities:
- Rem1 acts causally upstream of or within negative regulation of calcium ion transmembrane transport via high voltage-gated calcium channel (occurs in cellular_component; occurs in skeletal muscle) [direct assay: PMID 26078055]
- Rem1 acts causally upstream of or within regulation of skeletal muscle contraction by calcium ion signaling (occurs in cellular_component; occurs in flexor digitorum brevis) [direct assay: PMID 26078055]
- Rem1 has transmembrane transporter binding; input Cacnb1 [physical interaction: PMID 26078055]
Other statements:
- Rem1 (located in I band) [direct assay: PMID 26078055]
- Rem1 (located in T-tubule) [direct assay: PMID 26078055]